A drug group

[Class]
- Cardiovascular agent
- DG01703  Cardiotonic
- DG01757  Amrinone type cardiotonic
- DG01507  Phosphodiesterase III inhibitor
- DG01757  Amrinone type cardiotonic

Name of this drug group: Olprinone
KEGG drug group DG01396

[Members]
- D08294  Olprinone (INN)
- D02042  Olprinone hydrochloride hydrate (JAN)  <JP>
